Dysregulation of Type 1 Interferon Signaling in Systemic Sclerosis: a Promising Therapeutic Target?
Dysregulation of Type 1 Interferon Signaling in Systemic Sclerosis: a Promising Therapeutic Target?. Minghua Wu, et al. Curr Treatm Opt Rheumatol. ;7(4):349-360. PMC9187215, F2

Potential druggable targets in the interferon pathway for treatment of systemic sclerosis include the following: (I) plasmacytoid dendritic cells; (II) interferon-α/β receptor (IFNAR); (III) JAK/STATs; (IV) Interferon regulatory factors (IRF).

Text mining of the figure suggests these Homo sapiens genes: PDC, IFNAR2, STAT1, JAK1, STAT2, TYK2, IRF5
